# BfrR regulon

Organism: Streptococcus uberis 0140J
Source: RegPrecise 3
Regulator type: Transcription factor
Regulation mode: repressor
Size: 4 genes in 1 operons
Method: comparative genomics reconstruction; positions are relative to the first gene's start codon

Regulated operons:
- bfrF-bfrG-bfrE-bfrA. Sites: AAAATGAAACGTTTCAAATA at -85 (score 6.5); AAAATGAAACGTTTCAAAAA at -31 (score 6.5). Genes: bfrF (SUB0304): Fructooligosaccharides ABC transporter, permease protein 1; bfrG (SUB0305): Fructooligosaccharides ABC transporter, permease protein 2; bfrE (SUB0306): Fructooligosaccharides ABC transporter, substrate-binding protein; bfrA (SUB0307): Beta-fructosidases (EC 3.2.1.26).

Biological process: Fructooligosaccharides utilization
Regulator family: LacI
Regulator locus tag: SUB0303
Regulog: BfrR - Streptococcaceae
